Aldrin
Capra, Comparative Toxicogenomics Database, MeSH D000452

Aldrin results in decreased activity of protein:
- CTSB (PMID 8406551)
